# potassium inwardly-rectifying channel subfamily J member 15
KEGG ortholog K05008
Symbol: KCNJ15, KIR4.2

[Pathways]
* Gastric acid secretion (map04971)

[Functional classification]
* Ion channels > Related to voltage-gated cation channels > Inward rectifier channel (Kir)

[Genes in model organisms]
* Homo sapiens (human): KCNJ15
* Mus musculus (house mouse): Kcnj15
* Rattus norvegicus (rat): Kcnj15
* Danio rerio (zebrafish): kcnj15

[Cross-references]
* GO: 0005242
* TC: 1.A.2.1.4

[References]
* Hill CE et al. Cloning, expression, and localization of a rat hepatocyte inwardly rectifying potassium channel. Am J Physiol Gastrointest Liver Physiol 282:G233-40 (2002) doi:10.1152/ajpgi.00256.2001
